Automatic matches of the figure's words to Homo sapiens gene names (unchecked): EIF4E, MTOR, NCBP3, TGS1

Caption: HIV-1 MS mRNAs and US/SS mRNAs engage different translation pathways attributable to specific binding of nuclear RNA helicase (RHA) and m7G-cap hypermethylation that inhibits CBC exchange to eIF4E and favors exchange to CBP80/NCBP3 mRNPs for specialized translation unaffected by mTOR. (Left) eIF4E-dependent translation of Tat, Rev, and Nef from fully processed HIV-1 mRNAs is controlled through mTOR. Nascent HIV-1 transcripts receive the monomethylated guanosine (m7G) cap and 3′ polyadenylate tail (AAA) and are alternatively spliced. m7G-cap is cotranscriptionally bound by CBC composed of CBP20-CBP80 and supports cap exchange to eIF4E. The mTOR substrate 4EBP1 is the allosteric inhibitor of eIF4E. (Left) mTOR hyperphosphorylates 4E-BP1 to activate global eIF4E-dependent mRNAs translation. mTOR inhibition (e.g., Torin-1) engenders hypophosphorylated 4E-BP1 and global repression of translation inclusive of Tat, Rev, and Nef. (Right) CBP80/NCBP3-RHA–specialized translation of HIV-1 structural and accessory proteins. HIV-1 late gene expression is characterized by Tat and Rev transactivation of nascent HIV-1 RNAs at the TAR and RRE, respectively. HIV-1 m7G-cap is cotranscriptionally bound by CBC followed by folding of the 5′-UTR PBS segment three-way junction structure recognized by RHA. RHA engenders TGS1 hypermethylation of the m7G-cap–inhibiting cap exchange to eIF4E. NCBP3/CBP80-RHA mRNP engage a specialized translation pathway for structural and accessory protein synthesis during down-regulation of global translation.
Paper: HIV-1 hypermethylated guanosine cap licenses specialized translation unaffected by mTOR. Gatikrushna Singh, et al. Proc Natl Acad Sci U S A. 2022 Jan 4;119(1):e2105153118. PMC8740576, F5
Pathway figure: HIV-1 hypermethylated guanosine cap licenses specialized translation unaffected by mTOR
